Procollagen galactosyltransferase 1 (gene COLGALT1, UniProt A5PMF6, HMDBP12646); also called Collagen beta(1-O)galactosyltransferase 1, Glycosyltransferase 25 family member 1, Hydroxylysine galactosyltransferase 1

Organism: Danio rerio
EC: 2.4.1.50
Specific function: Beta-galactosyltransferase that transfers beta-galactose to hydroxylysine residues of type I collagen. By acting on collagen glycosylation, facilitates the formation of collagen triple helix.
Domains: Glyco_transf_25 (PF01755)

Reactions
Uridine diphosphategalactose + 5-hydroxy-L-lysine-[procollagen] = Uridine 5'-diphosphate + 5-(D-galactosyloxy)-L-lysine-[procollagen] (experimental data)
Uridine diphosphategalactose + Procollagen 5-hydroxy-L-lysine = Uridine 5'-diphosphate + 5-(D-Galactosyloxy)-L-lysine-procollagen (experimental data; R03380)

Pathways
Lysine degradation (map00310); Other types of O-glycan biosynthesis (map00514)

Associated metabolites
beta-D-galactosyl

Gene Ontology
Biological process: positive regulation of collagen fibril organization
Cellular component: endoplasmic reticulum lumen
Molecular function: procollagen galactosyltransferase activity

References
PMID 23594743